Relations of Homo sapiens ULK2 in Comparative Toxicogenomics Database, through Pathway Commons
Gene-to-gene relations here were derived automatically, often by joining two papers through a shared chemical. They need not mean that one gene acts on the other.

ULK2 has its expression controlled by NOG [PMID 27188386]; TNF [PMID 33609687].
ULK2 is affected by 2,3,7,8-tetrachlorodibenzodioxine [PMID 21570461, 22298810]; 4,4'-sulfonyldiphenol [PMID 31601247]; FR900359 [PMID 37730182]; N(alpha)-methyl-L-tryptophan [PMID 31054353]; acrylamide [PMID 32763439]; all-trans-retinoic acid [PMID 23724009]; benzo[a]pyrene [PMID 20064835, 27901495]; bis(2-ethylhexyl) phthalate [PMID 31163220]; butanal [PMID 26079696]; cyclosporin A [PMID 22147139]; dorsomorphin [PMID 27188386]; mercury dibromide [PMID 26272509, 27188386]; metformin [PMID 32589349]; methylmercury chloride [PMID 28001369]; nickel atom [PMID 24768652]; nickel sulfate [PMID 22714537]; p-chloromercuribenzoic acid [PMID 26272509, 27188386]; pioglitazone [PMID 32589349]; silicon dioxide [PMID 19073995, 25351596]; sodium arsenite [PMID 29301061]; testosterone [PMID 33359661]; trovafloxacin [PMID 33609687]; uranium atom [PMID 15672453]; valproic acid [PMID 23179753, 25064622, 25192806, 25979313, 26272509, 27188386 and 1 more]; zoledronic acid [PMID 20977926].